Relations of Homo sapiens HK1 in PathBank, through Pathway Commons
The pairs below are inferred automatically from reactions and complexes. Any citations are for those, not for the pair itself.

HK1 catalyses a step that follows the step catalysed by TREH.
HK1 catalyses a step that precedes the step catalysed by SLC25A4.